MNXR176145: matrix metalloproteinase 14

Reaction: Collagenase = Peptides + a procollagenase
Not balanced or not checked.
Compounds:
- Collagenase (MNXM16815; keggC:C00816)
- Peptides (MNXM588971; seedM:cpd27839), *, charge 0, SMILES [*]
- a procollagenase (MNXM78109; metacycM:Procollagenases)
EC numbers: 3.4.24.80 (membrane-type matrix metalloproteinase-1)

The same reaction in each source database:
- ModelSEED rxn22059 (matrix metalloproteinase 14; RXN-11700.c; type matrix metalloproteinase-1): Collagenases = Peptides + Procollagenases
